Pathway figure: Synthesis overview of GP269 (compound 10)
Paper: Targeting the Pentose Phosphate Pathway: Characterization of a New 6PGL Inhibitor. Anh Tuan Tran, et al. Biophys J. 2018 Dec 4;115(11):2114-2126. PMC6289167, F1
